In situ construction of flower-like nanostructured calcium silicate bioceramics for enhancing bone regeneration mediated via FAK/p38 signaling pathway
In situ construction of flower-like nanostructured calcium silicate bioceramics for enhancing bone regeneration mediated via FAK/p38 signaling pathway. Peng Mei, et al. J Nanobiotechnology. 2022;20:162. PMC8962168, F10

Schematic diagram of the effects of nCS bioceramics on osteogenic differentiation

Automatic matches of the figure's words to Homo sapiens gene names (unchecked): CRK, MAPK14, MAPK1, AIMP2, GRAP2, AHSA1, POLDIP2, MAPK11, MAPK12, MAPK13, PTK2, COL1A1, COL11A1, ALPP, ATHS, SLPI, CCL27, ATRNL1, PDLIM3, NAT10, ASRGL1, RUNX2, SPP1
